PI3-K signaling.Notes: Activation of class I PI3-K via RTK phosphorylates and activates downstream target PDK1, in turn phosphorylating AKT kinases at the threonine site
AKT-independent PI3-K signaling in cancer – emerging role for SGK3. Maressa A Bruhn, et al. Cancer Manag Res. 2013;5:281-292. PMC3762672, F1

PI3-K signaling.Notes: Activation of class I PI3-K via RTK phosphorylates and activates downstream target PDK1, in turn phosphorylating AKT kinases at the threonine site. Full activation of AKT requires phosphorylation at the serine residue by the mTORC2. Activated AKT mediates a plethora of effects through phosphorylation of a number of downstream targets including TSC2 and PRAS40. Additional factors such as HIF1α, LKB, c-MYC and the RAS signaling pathway are also able to link into PI3-K signaling at multiple levels and contribute to protein synthesis and cell growth signaling. At the endosome, class III PI3-K hVps34 is able to mediate amino acid signaling to mTORC1.Abbreviations: AKT, v-akt murine thymoma viral oncogene homolog; AMPK, 5′ AMP-activated protein kinase; HIF1α, hypoxia-inducible factor 1 alpha; hVps34, class III PI3-K human vacuolar sorting protein 34; LKB, liver kinase B1; mTORC1, mammalian target of rapamycin complex 1; mTORC2, mammalian target of rapamycin complex 2; PDK1, 3-phosphoinositide-dependent kinase 1; PI3-K, phosphoinositide 3-kinase; PRAS40, proline-rich AKT substrate of 40 kDa; PTEN, phosphatase and tensin homolog; RTK, receptor tyrosine kinases; TSC1, tuberous sclerosis factor 1; TSC2, tuberous sclerosis factor 2; Rheb, Ras homolog enriched in brain; REDD1, DNA damage inducible transcript 4; eIF4E, eukaryotic translation initiation factor 4E; 4EB-P1, eukaryotic translation initiation factor 4E binding protein 1; rpS6, ribosomal protein S6.

Candidate Homo sapiens genes, from OCR of the figure and alias matching: PDK1, PTEN, TSC1, TSC2, RHEB, EIF4E, RPS6
Candidate Mus musculus genes, from OCR of the figure and alias matching: Pdk1, Pten, Tsc1, Tsc2, Rheb, Myc, Eif4e, Rps6
